Category: Ras-related Rab GTPase (RrRG)
Organism: Homo sapiens
Source: TCDB, family

Members (4):
1. RAB10, RAB12, RAB32, RAB7A